A human signalling or metabolic network element (an asterisk marks a variant)

[Definition]
(nsp6,nsp13,ORF7a,ORF7b) -| STAT2

[Steps]
1) (nsp6,nsp13,ORF7a,ORF7b) (nsp6, nsp13, 7a, 7b) inhibits STAT2.

[Perturbants]
  K25016 (nsp6)  nsp6; SARS coronavirus non-structural protein 6
  K25022 (nsp13)  nsp13; SARS coronavirus helicase
  K24581 (ORF7a)  7a; SARS coronavirus accessory protein 7a
  K24582 (ORF7b)  7b; SARS coronavirus accessory protein 7b

[Genes]
  STAT2; signal transducer and activator of transcription 2 (GeneID 6773)

This network is SARS-CoV-2 nsp6/13 and ORF7a/7b to IFN signaling pathway.
KEGG network element N01322, Homo sapiens
Type: Pathogen

[Network maps]
  TLR signaling (nt06517)
  SARS coronavirus 2 (SARS-CoV-2) (nt06171)

[Pathways]
  Coronavirus disease - COVID-19 (hsa05171)

[Diseases]
  COVID-19 (H02398)

[References]
  Xia H et al. Evasion of Type I Interferon by SARS-CoV-2. Cell Rep 33:108234 (2020) doi:10.1016/j.celrep.2020.108234
  Yuen CK et al. SARS-CoV-2 nsp13, nsp14, nsp15 and orf6 function as potent interferon antagonists. Emerg Microbes Infect 9:1418-1428 (2020) doi:10.1080/22221751.2020.1780953
